SMC3
Type: protein
Organism: Homo sapiens
Identifier: Q9UQE7
Protein name: Structural maintenance of chromosomes protein 3

Curated causal relations that act on it:
ATM (Serine-protein kinase ATM) acts, with unknown effect, on SMC3 by phosphorylation at Ser1083 (ESERGSGsQSSVPSV).
  Evidence (PMID 18442975; Homo sapiens): Ser-1083 phosphorylation is ir-inducible, depends on atm and nijmegen breakage syndrome 1 (nbs1), and is required for intra-s phase checkpoint.

CSNK2A1 (Casein kinase II subunit alpha) acts, with unknown effect, on SMC3 by phosphorylation at Ser1067 (GDVEGSQsQDEGEGS).
  Evidence (PMID 18442975; Homo sapiens): Our data provide evidence that phosphorylation of a core cohesin subunit smc3 by atm plays an important role in dna damage response and suggest that a constitutive phosphorylation by ck2 may affect intra-s phase checkpoint by modulating smc3 phosphorylation by atm.

CSNK2A2 (Casein kinase II subunit alpha') acts, with unknown effect, on SMC3 by phosphorylation at Ser1067 (GDVEGSQsQDEGEGS).
  Evidence (PMID 18442975; Homo sapiens): Our data provide evidence that phosphorylation of a core cohesin subunit smc3 by atm plays an important role in dna damage response and suggest that a constitutive phosphorylation by ck2 may affect intra-s phase checkpoint by modulating smc3 phosphorylation by atm.